Pathway figure: Genome-Wide Identification of Bcl11b Gene Targets Reveals Role in Brain-Derived Neurotrophic Factor Signaling
Paper: Genome-Wide Identification of Bcl11b Gene Targets Reveals Role in Brain-Derived Neurotrophic Factor Signaling. Bin Tang, et al. PLoS One. 2011;6(9):e23691. PMC3164671, F5
Text mining of the figure suggests these Homo sapiens genes: BDNF, NGF, GRB2, GAB1, PDK1, MAPK10, ATF3
Text mining of the figure suggests these Mus musculus genes: Bdnf, Ngf, Grb2, ras, Gab1, Pdk1, Mapk10, Atf3

Caption: Those gene indicated in red represent genes upregulated in expression and those in green, downregulated in expression, in response to Bcl11b. Figure generated using Pathway Design by Ingenuity Systems Pathways Analysis. Abbreviations for the official gene symbols as follows: BDNF, Bdnf; NGF, Ngfb; PI3K, Pik3r1; GAB1, Gabl1; SHC, Shc1; PLCγ1, Plcg2; Ras, Kras; SOS, Sos1; SHP2, Ptpn11; MKK4/7, Map2k7; MEK, Map2k1; RSK, Rps6ka1; c-fos, Fos; Atf3, Atf3.
